BCKDHB: pathway-derived functional interactions
Reactome functional interaction network. Organism: Homo sapiens.

BCKDHB acts on [catalysis, same complex] DBT.
BCKDHB is acted on by [catalysis] BCKDK, PPM1K.
BCKDHB is functionally linked, without direction, to [same complex] BCKDHA, DLD.